Reaction: H2O + Diethylthiophosphoric acid <-> Hydrogen sulfide + Diethylphosphoric acid (SABIO-RK)
Pathways: Aminobenzoate degradation
KEGG Reaction: R05486